S-Farnesyl protein
KEGG compound C20120
Also called: S-Farnesyl protein C-terminal CAAX

[Properties]
Formula: C26H39N5O6SR4(C2H2NOR)n

[Reactions]
trans,trans-Farnesyl diphosphate + Protein-cysteine <=> S-Farnesyl protein + Diphosphate (R09844, EC 2.5.1.58)
S-Farnesyl protein + H2O <=> Protein C-terminal S-farnesyl-L-cysteine + Peptide (R09845, EC 3.4.24.84, 3.4.22.-)

[Pathways]
Terpenoid backbone biosynthesis (map00900)
Biosynthesis of secondary metabolites (map01110)

[Comment]
Generic compound in reaction hierarchy
Proteins having C-terminal sequence S-farnesyl-Cys-aliphatic-aliphatic-X

[Cross-references]
PubChem: 135626580
